11beta-Hydroxyprogesterone (cpd03272) in ModelSEED biochemistry

formula C21H30O3, charge 0, mass 330.0; SMILES CC(=O)[C@H]1CC[C@H]2[C@@H]3CC=C4CC(=O)CC[C@]4(C)[C@H]3[C@@H](O)C[C@]12C; InChIKey AADGIVANXMJZCW-ATWVFEABSA-N

KEGG C05498

Formed in:
- O2 + 2 H+ + Progesterone + Reducedferredoxin <=> H2O + 11beta-Hydroxyprogesterone + Oxidizedferredoxin (rxn06133, EC 1.14.15.4)
- H2O + 21-Deoxycortisol + A <=> O2 + 11beta-Hydroxyprogesterone + AH2 (rxn06797, EC 1.14.99.9)
Consumed in:
- O2 + 11beta-Hydroxyprogesterone + AH2 <=> H2O + Corticosterone + A (rxn06505, EC 1.14.99.10)